KDO-lipid IV(A) (cpd03585) in ModelSEED biochemistry

formula C76H137N2O30P2, charge -5, mass 1621.0; SMILES CCCCCCCCCCC[C@@H](O)CC(=O)N[C@H]1[C@H](OC[C@H]2O[C@H](OP(=O)([O-])[O-])[C@H](NC(=O)C[C@H](O)CCCCCCCCCCC)[C@@H](OC(=O)C[C@H](O)CCCCCCCCCCC)[C@@H]2O)O[C@H](CO[C@]2(C(=O)[O-])C[C@@H](O)[C@@H](O)[C@@H]([C@H](O)CO)O2)[C@@H](OP(=O)([O-])[O-])[C@@H]1OC(=O)C[C@H](O)CCCCCCCCCCC; InChIKey GPNCBCJEDRRCDW-ACUQGRCXSA-I

Synonyms: (KDO)-lipid IVA (E. coli); (KDO)-lipid IVA; (kdo)-lipid iv(a); 3-Deoxy-D-manno-octulosonyl-2',3',2',3'-tetrakis(beta- hydroxymyristoyl)-D-glucosaminyl-1,6-beta-D-glucosamine 1,4'-bisphosphate; 3-Deoxy-D-manno-octulosonyl-2',3',2',3'-tetrakis(beta-hydroxymyristoyl)-D-glucosaminyl-1,6-beta-D-glucosamine 1,4'-bisphosphate; 3-Deoxy-D-manno-octulosonyl-lipid IV(A); 3-Deoxy-D-manno-octulosonyl-lipid IV(A) (E. coli); 3-deoxy-alpha-D-manno-oct-2-ulopyranosyl-(2->6)-2-deoxy-2-{[(3R)-3-hydroxypentadecanoyl]amino}-3-O-[(3R)-3-hydroxytetradecanoyl]-4-O-phosphono-beta-D-glucopyranosyl-(1->6)-2-deoxy-3-O-[(3R)-3-hydroxytetradecanoyl]-2-{[(3R)-3-hydroxytetradecanoyl]amino}-1-O-phosphono-alpha-D-glucopyranose

KEGG C06024, G11161; MetaCyc KDO-LIPID-IVA; ChEBI 60364; BiGG kdolipid4, kdolipid4_HP

Formed in:
- CMP-KDO + Lipid IV(A) => CMP + H+ + KDO-lipid IV(A) (rxn03182, EC 2.4.99.12)
- CMP-KDO + Lipid A disaccharide => CMP + H+ + KDO-lipid IV(A) (rxn08953)
Consumed in:
- CMP-KDO + KDO-lipid IV(A) => CMP + H+ + kdo2-lipid iva (rxn03439, EC 2.4.99.13)
- ATP + KDO-lipid IV(A) <=> ADP + H+ + 4-O-Phospho-alpha-Kdo-(2->6)-lipid IVA (rxn16609, EC 2.7.1.166)